A pathway in Homo sapiens.

Steps of the pathway (the order is not curated; it follows the arrows of the diagram):
1. Na⁺ is linked to Na⁺
2. Nociceptor -> Pain

Also drawn, without a connecting line: SCN10A; Na⁺

Gene products (1): SCN10A

Small molecules: Na⁺, Suzetrigine

Pathway name: Suzetrigine mechanism for pain relief
Homo sapiens pathway, WikiPathways WP5558
Classified as: pain receptor cell; drug pathway; peripheral sensory neuron; sensory neuron of dorsal root ganglion

Suzetrigine (trade name Journavx) is an oral medication used to manage moderate to severe acute pain. It is a non-opioid, small-molecule analgesic that functions by selectively inhibiting Nav1.8-dependent pain signaling pathways in the peripheral nervous system. Unlike opioids, suzetrigine is non-addictive.

Inspired by Figure 2 in Cho et al. (2025)00028-8).

Diagram labels: Brain; Extracellular; Intracellular; Spinal cord; Pain signal (Action potential); Nociceptor
References:
- Cho, Eun Bee et al. (2025) Suzetrigine for moderate to severe acute pain Trends in Phamacological Sciences. PMID 40133193